Glycolysis / Gluconeogenesis in Plasmodium vivax Sal-1
Subsystem of iAM_Pv461, a genome-scale metabolic model of Plasmodium vivax Sal-1. It holds 18 reactions and 23 genes.
The model file names no subsystems; reactions are grouped by the subsystem or pathway that their identifiers have in BiGG, VMH, KEGG or MetaCyc, so a group may be only a fragment of its pathway.

1. Diphosphoglycerate phosphatase (DPGase)
   2 3 Disphospho D glycerate + H2O -> 3-Phospho-D-glycerate + Phosphate  (cytosol)
   Genes: PVX_089635
   Rhea 21907, 21906; MetaNetX MNXR126095

2. Phosphoglycerate kinase (PGK), EC 2.7.2.3
   3-Phospho-D-glycerate + ATP <-> 3-Phospho-D-glyceroyl phosphate + ADP  (cytosol)
   Genes: PVX_099535
   Rhea 14801, 14804; KEGG R01512; MetaNetX MNXR102538

3. Glyceraldehyde-3-phosphate dehydrogenase (GAPD), EC 1.2.1.12, 1.2.1.59
   Glyceraldehyde 3-phosphate + NAD+ + Phosphate <-> 3-Phospho-D-glyceroyl phosphate + H+ + NADH  (cytosol)
   Genes: PVX_117322
   Rhea 10303, 10300; KEGG R01061; MetaNetX MNXR100040

4. Acylphosphatase (ACYP), EC 3.6.1.7
   3-Phospho-D-glyceroyl phosphate + H2O -> 3-Phospho-D-glycerate + H+ + Phosphate  (cytosol)
   Genes: PVX_091225
   KEGG R01515; MetaNetX MNXR95410

5. Phosphoglycerate mutase (PGM), EC 5.4.2.1, 5.4.2.11, 5.4.2.12
   D-Glycerate 2-phosphate <-> 3-Phospho-D-glycerate  (cytosol)
   Genes: PVX_089635 or PVX_091640
   Rhea 15902, 15903; KEGG R01518; MetaNetX MNXR102547

6. Enolase (ENO), EC 4.2.1.11
   D-Glycerate 2-phosphate <-> H2O + Phosphoenolpyruvate  (cytosol)
   Genes: PVX_095015
   Rhea 10166, 10165; KEGG R00658; MetaNetX MNXR97932

7. Pyruvate kinase (PYK), EC 2.7.1.40
   ADP + H+ + Phosphoenolpyruvate -> ATP + Pyruvate  (cytosol)
   Genes: PVX_114445
   Rhea 18160, 18159; KEGG R00200; MetaNetX MNXR103371

8. L-lactate dehydrogenase (LDH_L), EC 1.1.1.27
   L-Lactate + NAD+ <-> H+ + NADH + Pyruvate  (cytosol)
   Genes: PVX_116615 or (PVX_114050 or PVX_116630)
   Rhea 23447, 23445; KEGG R00703; MetaNetX MNXR101040

9. Glycerol-3-phosphate dehydrogenase (FAD), mitochondrial (G3PD2m), EC 1.1.99.5
   FAD [mitochondria] + Glycerol 3-phosphate [cytosol] -> Dihydroxyacetone phosphate [cytosol] + FADH2 [mitochondria]
   Genes: PVX_119445
   MetaNetX MNXR99878

10. Fructose-bisphosphate aldolase (FBA), EC 4.1.2.13
   D-Fructose 1,6-bisphosphate <-> Dihydroxyacetone phosphate + Glyceraldehyde 3-phosphate  (cytosol)
   Genes: PVX_118255
   Rhea 14729, 14732; KEGG R01068; MetaNetX MNXR99459

11. Triose-phosphate isomerase (TPI), EC 5.3.1.1
   Dihydroxyacetone phosphate <-> Glyceraldehyde 3-phosphate  (cytosol)
   Genes: PVX_118495 or PVX_095295
   Rhea 18587, 18588; KEGG R01015; MetaNetX MNXR104918

12. Glucose 6 phosphate isomerase (G6PI3), EC 5.3.1.9
   Beta D glucose 6 phosphate <-> D-Fructose 6-phosphate  (cytosol)
   Genes: PVX_084735
   KEGG R03321; MetaNetX MNXR99910

13. Phosphofructokinase (PFK), EC 2.7.1.11
   ATP + D-Fructose 6-phosphate -> ADP + D-Fructose 1,6-bisphosphate + H+  (cytosol)
   Genes: PVX_092035 or PVX_099200
   Rhea 16111, 16109; MetaNetX MNXR102507

14. Fructose-bisphosphatase (FBP), EC 3.1.3.11
   D-Fructose 1,6-bisphosphate + H2O -> D-Fructose 6-phosphate + Phosphate  (cytosol)
   Genes: PVX_089635
   Rhea 11067, 11065; MetaNetX MNXR99465

15. Glucose-6-phosphate isomerase (PGI), EC 5.3.1.9
   D-Glucose 6-phosphate <-> D-Fructose 6-phosphate  (cytosol)
   Genes: PVX_084735
   MetaNetX MNXR102535

16. Pyruvate dehydrogenase (PDHm), EC 1.8.1.4, 1.2.1.51, 1.2.4.1, 2.3.1.12
   CoA + NAD+ + Pyruvate -> Acetyl-CoA + CO2 + NADH  (mitochondria)
   Genes: PVX_097790 and PVX_100555 and PVX_119310 and PVX_122460
   Rhea 28043, 28045; KEGG R00209; MetaNetX MNXR102425

17. Glucose-6-phosphate phosphatase (G6PP), EC 3.1.3.9, 3.1.3.58
   D-Glucose 6-phosphate + H2O -> D-Glucose + Phosphate  (cytosol)
   Genes: PVX_122960
   Rhea 16691, 16689; KEGG R00303; MetaNetX MNXR99912

18. Hexokinase (D-glucose:ATP) (HEX1), EC 2.7.1.1, 2.7.1.2
   ATP + D-Glucose -> ADP + D-Glucose 6-phosphate + H+  (cytosol)
   Genes: PVX_114315
   Rhea 17827, 17828; KEGG R00299; MetaNetX MNXR100612